DNA repair protein RadA (radA, PA4609); also called sms

Organism: Pseudomonas aeruginosa PAO1
Location: Unknown
General function: DNA metabolic process, DNA repair
Specific function: damaged DNA binding, DNA binding, ATP binding